csgA to ybxH operon
Bacillus subtilis 168, SubtiWiki

Genes in order:
1. csgA (BSU_02070): unknown
2. ybxH (BSU_02080): sporulation protein

Sigma factor: sigG
Repressed by: spoVT
